SNORD3A (Homo sapiens): relations recorded in Comparative Toxicogenomics Database

SNORD3A is affected by 5-aza-2'-deoxycytidine [PMID 23300844]; bisphenol A [PMID 32387340]; cisplatin [PMID 23300844]; crocidolite asbestos [PMID 29523930]; doxorubicin [PMID 29803840]; picene [PMID 32251684]; polychlorobiphenyl [PMID 21334430]; temozolomide [PMID 31758290]; thapsigargin [PMID 29453283]; tunicamycin [PMID 29453283].